Category: NRG
Organism: Homo sapiens
Source: CellChatDB, pathway

Members (6):
- ERBB3, ERBB4, NRG1, NRG2, NRG3, NRG4